iACB23LX: Novel high-quality model of A. baumannii ATCC 17978 (BioModels MODEL2309120001): Metabolic pathways (part 3 of 4)
Organism: Acinetobacter baumannii ATCC 17978
689 reactions and 635 genes.

reaction | equation | compartment | EC | gene rule | PMID
R11264: 2-methylaconitate isomerase | 2-Methyl-trans-aconitate => Cis-2-Methylaconitate + 3 H+ | cytosol | - | YP_001085776.1 | -
MICITDr: 2-methylisocitrate dehydratase | Cis-2-Methylaconitate + H2O => Methylisocitrate | cytosol | 4.2.1.99 | YP_001083171.2 and YP_001085157.1 | -
MCITL2: Methylisocitrate lyase | Methylisocitrate => Pyruvate + Succinate | cytosol | 4.1.3.30 | YP_001083170.1 | -
AOXSr2: 8-amino-7-oxononanoate synthase | L-Alanine + Pimeloyl-[acyl-carrier protein] + H+ => 8-Amino-7-oxononanoate + Acyl carrier protein + CO2 | cytosol | 2.3.1.47 | YP_001083847.1 | -
MMSAD3: Methylmalonate-semialdehyde dehydrogenase (malonic semialdehyde) | CoA + Malonate semialdehyde + NAD+ => Acetyl-CoA + CO2 + NADH | cytosol | 1.2.1.18, 1.2.1.27 | YP_001085261.1 | -
ME2: Malic enzyme (NADP) | L-Malate + NADP+ => CO2 + NADPH + Pyruvate | cytosol | 1.1.1.40 | YP_001083225.2 or YP_001085362.2 | -
ACONTa: Aconitase (half-reaction A, Citrate hydro-lyase) | Citrate <=> Cis-Aconitate + H2O | cytosol | 4.2.1.3 | - | -
ACONTb: Aconitase (half-reaction B, Isocitrate hydro-lyase) | Cis-Aconitate + H2O => Isocitrate | cytosol | 4.2.1.3 | YP_001085156.1 | -
MALEI: Maleate cis trans isomerase | Maleate <=> Fumarate | cytosol | 5.2.1.1 | - | -
INDPYRD: Indole 3 pyruvate decarboxylase | H+ + Indolepyruvate <=> CO2 + Indole 3 acetaldehyde | cytosol | 4.1.1.43, 4.1.1.74 | YP_001085470.1 | -
ALDD20x: Aldehyde dehydrogenase (indole-3-acetaldehyde, NAD) | H2O + Indole 3 acetaldehyde + NAD+ => 2 H+ + Indole 3 acetate + NADH | cytosol | 1.2.1.3 | YP_001083991.1 or YP_001085131.1 or YP_001085472.1 | -
PSP_L: Phosphoserine phosphatase (L-serine) | H2O + O-Phospho-L-serine => Phosphate + L-Serine | cytosol | 3.1.3.3 | YP_001083472.1 or YP_001084989.1 or YP_001085516.1 or YP_001086377.1 | -
SERD_L: L-serine deaminase | L-Serine => Ammonium + Pyruvate | cytosol | 4.3.1.15, 4.3.1.17, 4.3.1.19 | YP_001084364.1 or YP_001084945.1 or YP_001085415.1 or YP_001085805.1 | -
TRPS2: Tryptophan synthase (indole) | Indole + L-Serine => H2O + L-Tryptophan | cytosol | 4.2.1.122, 4.2.1.20 | YP_001084721.2 or YP_001085883.1 | -
PPOR: Phenylpyruvate:oxygen oxidoreductase (hydroxylating,decarboxylating) | O2 + Phenylpyruvate => 2-Hydroxyphenylacetate + CO2 | cytosol | 1.13.11.27 | YP_001086409.1 | -
R05681: NAD-dependent threonine 4-phosphate dehydrogenase | O-Phospho-4-hydroxy-L-threonine + NAD+ + H+ => 2-Amino-3-oxo-4-phosphonooxybutyrate; + NADH | cytosol | - | YP_001086002.1 | -
R07406: rxn05116 | 2-Amino-3-oxo-4-phosphonooxybutyrate; => 3-Amino-2-oxopropyl phosphate; + CO2 | cytosol | - | YP_001086002.1 | -
R03472: 5-amino-1-(5-phospho-D-ribosyl)imidazole formate-lyase (decarboxylating, 4-amino-2-methyl-5-phosphomethylpyrimidine-forming) | 5-amino-1-(5-phospho-D-ribosyl)imidazole + S-Adenosyl-L-methionine => 4-Amino-2-methyl-5-phosphomethylpyrimidine + 5'-Deoxyadenosine + L-Methionine + Formate + Carbon monoxide + 4 H+ | cytosol | - | YP_001083328.1 | -
PMPK: Phosphomethylpyrimidine kinase | 4-Amino-2-methyl-5-phosphomethylpyrimidine + ATP + H+ => 2-Methyl-4-amino-5-hydroxymethylpyrimidine diphosphate + ADP | cytosol | 2.7.4.7 | YP_001083861.1 | -
TMPPP: Thiamine-phosphate diphosphorylase | 2-Methyl-4-amino-5-hydroxymethylpyrimidine diphosphate + 4-Methyl-5-(2-phosphoethyl)-thiazole => Diphosphate + Thiamin monophosphate | cytosol | 2.5.1.3 | YP_001085485.1 | -
TMPK: Thiamine-phosphate kinase | ATP + Thiamin monophosphate => ADP + Thiamine diphosphate | cytosol | 2.7.4.16 | YP_001086382.1 | -
TDP: Thiamin pyrophosphatase | H2O + Thiamine diphosphate => H+ + Phosphate + Thiamin monophosphate | cytosol | 3.6.1.-, 3.6.1.15 | YP_001083525.1 or YP_001085457.1 | -
MHPGLUT: 5 methyltetrahydropteroyltriglutamate homocysteine S methyltransferase | L-Homocysteine + 5 Methyltetrahydropteroyltri L glutamate C25H36N8O12 => Tetrahydropteroyltri L glutamate C24H34N8O12 + L-Methionine | cytosol | 2.1.1.14 | YP_001083779.1 | -
HSK: Homoserine kinase | ATP + L-Homoserine => ADP + H+ + O-Phospho-L-homoserine | cytosol | 2.7.1.39 | YP_001086236.1 | -
THRS: Threonine synthase | H2O + O-Phospho-L-homoserine => Phosphate + L-Threonine | cytosol | 4.2.3.1 | YP_001083315.2 | -
THRD_L: L-threonine deaminase | L-Threonine => 2-Oxobutanoate + Ammonium | cytosol | 4.3.1.19 | YP_001084945.1 or YP_001085415.1 or YP_001085805.1 | -
P5CR: Pyrroline-5-carboxylate reductase | 1-Pyrroline-5-carboxylate + 2 H+ + NADPH => NADP+ + L-Proline | cytosol | 1.5.1.2 | YP_001083661.1 or YP_001084260.1 | -
PROD2: Proline dehydrogenase | FAD + L-Proline => 1-Pyrroline-5-carboxylate + FADH2 + 3 H+ | cytosol | 1.5.-.-, 1.5.99.8 | YP_001084557.1 | -
P5CRx: Pyrroline-5-carboxylate reductase(nadh) | 1-Pyrroline-5-carboxylate + 2 H+ + NADH => NAD+ + L-Proline | cytosol | 1.5.1.2, 1.5.99.8 | YP_001083661.1 or YP_001084260.1 | -
CTPS2: CTP synthase (glutamine) | ATP + L-Glutamine + H2O + UTP => ADP + CTP + L-Glutamate + 2 H+ + Phosphate | cytosol | 6.3.4.2 | YP_001084929.2 | -
NDPK3: Nucleoside-diphosphate kinase (ATP:CDP) | ATP + CDP <=> ADP + CTP | cytosol | 2.7.4.6 | YP_001083553.1 | -
NTP5: Nucleoside-triphosphatase (CTP) | CTP + H2O => CDP + H+ + Phosphate | cytosol | 3.6.1.15, 3.6.1.5 | YP_001083139.1 or YP_001083586.1 | -
CYTK1: Cytidylate kinase (CMP) | ATP + CMP <=> ADP + CDP | cytosol | 2.7.4.14, 2.7.4.25 | YP_001084600.1 | -
RNDR3: Ribonucleoside-diphosphate reductase (CDP) | CDP + Reduced thioredoxin => DCDP + H2O + Oxidized thioredoxin | cytosol | 1.17.4.1 | YP_001083657.1 or YP_001085955.1 or YP_001085956.1 or (YP_001083788.1 and YP_001083789.1) | -
CYTK2: Cytidylate kinase (dCMP) | ATP + DCMP <=> ADP + DCDP | cytosol | 2.7.4.13, 2.7.4.14, 2.7.4.25 | YP_001084600.1 | -
NDPK7: Nucleoside-diphosphate kinase (ATP:dCDP) | ATP + DCDP <=> ADP + DCTP | cytosol | 2.7.4.6 | YP_001083553.1 | -
DCTPD: DCTP deaminase | DCTP + H2O + H+ => DUTP + Ammonium | cytosol | 3.5.4.13 | YP_001083826.1 | -
DUTPDP: DUTP diphosphatase | DUTP + H2O => DUMP + H+ + Diphosphate | cytosol | 3.6.1.-, 3.6.1.23, 3.6.1.9 | YP_001083634.1 or YP_001083920.1 | -
NTD1: 5'-nucleotidase (dUMP) | DUMP + H2O => Deoxyuridine + Phosphate | cytosol | 3.1.3.5, 3.1.3.89 | YP_001084796.1 | -
URIDK2r: Uridylate kinase (dUMP) | ATP + DUMP <=> ADP + DUDP | cytosol | 2.7.4.13, 2.7.4.4, 2.7.4.9 | YP_001085547.1 | -
NDPK6: Nucleoside-diphosphate kinase (ATP:dUDP) | ATP + DUDP <=> ADP + DUTP | cytosol | 2.7.4.6 | YP_001083553.1 | -
GLUN: Glutaminase | L-Glutamine + H2O => L-Glutamate + Ammonium | cytosol | 1.4.1.13, 1.4.7.1, 3.5.1.2, 3.5.1.38, 4.3.3.6, 6.3.4.2, 6.3.5.2, 6.3.5.4, 6.3.5.5 | YP_001083996.2 or YP_001084496.1 | -
GLUPRT: Glutamine phosphoribosyldiphosphate amidotransferase | L-Glutamine + H2O + 5-Phospho-alpha-D-ribose 1-diphosphate => L-Glutamate + Diphosphate + 5-Phospho-beta-D-ribosylamine | cytosol | 2.4.2.14 | YP_001085276.1 | -
IG3PS: Imidazole-glycerol-3-phosphate synthase | L-Glutamine + 5-[(5-phospho-1-deoxyribulos-1-ylamino)methylideneamino]-1-(5-phosphoribosyl)imidazole-4-carboxamide => 5-Amino-1-(5-Phospho-D-ribosyl)imidazole-4-carboxamide + D-erythro-1-(Imidazol-4-yl)glycerol 3-phosphate + L-Glutamate + H+ | cytosol | 2.4.2.-, 4.1.3.- | YP_001086227.1 or YP_001086237.1 | -
IGPDH: Imidazoleglycerol-phosphate dehydratase | D-erythro-1-(Imidazol-4-yl)glycerol 3-phosphate => H2O + 3-(Imidazol-4-yl)-2-oxopropyl phosphate | cytosol | 4.2.1.19 | YP_001086226.1 | -
PYNP1: Pyrimidine-nucleoside phosphorylase (cytosine) | Cytosine + Alpha-D-Ribose 1-phosphate => Cytidine + Phosphate | cytosol | 2.4.2.2 | YP_001083389.1 | -
DURADx: Dihydrouracil dehydrogenase (NAD) | 5,6-dihydrouracil + NAD+ <=> H+ + NADH + Uracil | cytosol | 1.3.1.1 | - | -
PSUDS: Pseudouridylate synthase | Alpha-D-Ribose 5-phosphate + Uracil => H2O + Pseudouridine 5 phosphate | cytosol | - | YP_001083877.1 or YP_001085146.1 | -
YUMPS: YUMP synthetase | Alpha-D-Ribose 5-phosphate + Uracil <=> H2O + Pseudouridine 5 phosphate | cytosol | - | YP_001086157.1 or (YP_001083480.1 and YP_001086157.1) or (YP_001083180.1 and YP_001083850.1 and YP_001085149.1) | -
UPPRT: Uracil phosphoribosyltransferase | 5-Phospho-alpha-D-ribose 1-diphosphate + Uracil => Diphosphate + UMP | cytosol | 2.4.2.9 | YP_001083807.1 | -
UMPK: UMP kinase | ATP + UMP <=> ADP + UDP | cytosol | 2.7.4.14, 2.7.4.22, 2.7.4.4 | YP_001084600.1 or YP_001085004.1 | -
ORNDC: Ornithine Decarboxylase | H+ + Ornithine => CO2 + Putrescine | cytosol | 4.1.1.17 | YP_001085590.1 | -
SSALx: Succinate-semialdehyde dehydrogenase (NAD) | H2O + NAD+ + Succinic semialdehyde => 2 H+ + NADH + Succinate | cytosol | 1.2.1.16, 1.2.1.24 | YP_001083889.1 or YP_001086271.1 | -
SSALy: Succinate-semialdehyde dehydrogenase (NADP) | H2O + NADP+ + Succinic semialdehyde => 2 H+ + NADPH + Succinate | cytosol | 1.2.1.16, 1.2.1.79 | YP_001083889.1 or YP_001086271.1 | -
ANS2: Anthranilate synthase 2 | Chorismate + Ammonium => Anthranilate + H2O + H+ + Pyruvate | cytosol | 4.1.3.27 | YP_001083351.1 or YP_001085376.1 | -
CHORM: Chorismate mutase | Chorismate => Prephenate | cytosol | 5.4.99.5 | YP_001085113.1 or YP_001085302.1 | -
PPND: Prephenate dehydrogenase | NAD+ + Prephenate => 3-(4-Hydroxyphenyl)pyruvate + CO2 + NADH | cytosol | 1.3.1.12 | YP_001085301.1 | -
PPNDH: Prephenate dehydratase | H+ + Prephenate => CO2 + H2O + Phenylpyruvate | cytosol | 4.2.1.51, 4.2.1.91 | YP_001085302.1 | -
CHRPL: Chorismate pyruvate lyase | Chorismate => 4-Hydroxybenzoate + Pyruvate | cytosol | 4.1.3.40 | YP_001085371.1 | -
4HBHYOX: 4 hydroxybenzoate NADPHoxygen oxidoreductase  3 hydroxylating | 4-Hydroxybenzoate + H+ + NADPH + O2 => 3,4-Dihydroxybenzoate + H2O + NADP+ | cytosol | 1.14.13.2, 1.14.13.33 | YP_001084386.1 | -
PCADYOX: Protocatechuate 3 4 dioxygenase | 3,4-Dihydroxybenzoate + O2 => Cis,cis-Butadiene-1,2,4-tricarboxylate + 2 H+ | cytosol | 1.13.11.3 | YP_001084913.1 and YP_001084914.1 | -
MUCCY_kt: 3 carboxy cis cis muconate cycloisomerase | Cis,cis-Butadiene-1,2,4-tricarboxylate + H+ => 4-Carboxymuconolactone | cytosol | 5.5.1.2 | YP_001084919.1 | -
4CMLCL_kt: 4-CARBOXYMUCONOLACTONE-DECARBOXYLASE-RXN | 4-Carboxymuconolactone + H+ => 5-Oxo-4,5-dihydrofuran-2-acetate + CO2 | cytosol | 4.1.1.44 | YP_001084915.1 or YP_001085356.1 | -
OXOAEL: 3-oxoadipate enol-lactone hydrolase | 5-Oxo-4,5-dihydrofuran-2-acetate + H2O => 3-Oxoadipate + H+ | cytosol | 3.1.1.24 | YP_001084879.1 | -
VNDH_2: 4-hydroxybenzaldehyde dehydrogenase | 4-Hydroxybenzaldehyde + H2O + NAD+ <=> 4-Hydroxybenzoate + 2 H+ + NADH | cytosol | 1.2.1.28, 1.2.1.64 | YP_001084142.1 | -
ICHORS: Isochorismate synthase | Chorismate <=> Isochorismate | cytosol | 5.4.4.2 | YP_001085393.1 | -
DHSKDH: Dehydroshikimate dehydratase | 3-Dehydroshikimate => H2O + 3,4-Dihydroxybenzoate | cytosol | 4.2.1.118 | YP_001084911.1 | -
QUIDH: Quinate dehydrogenase  pyrroloquinoline quinone | Pyrroloquinoline-quinone + Quinate <=> 3-Dehydroquinate + Reduced pyrroloquinoline-quinone | cytosol | 1.1.5.8, 1.1.99.25 | YP_001084909.1 | -
E4PD: Erythrose 4-phosphate dehydrogenase | D-Erythrose 4-phosphate + H2O + NAD+ <=> 4-Phospho-D-erythronate + 2 H+ + NADH | cytosol | 1.2.1.72 | YP_001084209.1 | -
PERD: Erythronate 4-phosphate (4per) dehydrogenase | 4-Phospho-D-erythronate + NAD+ <=> H+ + NADH + 2-Oxo-3-hydroxy-4-phosphobutanoate | cytosol | 1.1.1.290 | YP_001085656.1 | -
TRPS3: Tryptophan synthase (indoleglycerol phosphate) | C'-(3-Indolyl)-glycerol 3-phosphate => Glyceraldehyde 3-phosphate + Indole | cytosol | 4.1.2.8, 4.2.1.20 | YP_001085878.2 | -
ATPPRT: ATP phosphoribosyltransferase | ATP + 5-Phospho-alpha-D-ribose 1-diphosphate + 6 H+ => Diphosphate + 1-(5-Phosphoribosyl)-ATP | cytosol | 2.4.2.17 | YP_001083732.1 or YP_001084210.1 | -
PRATPP: Phosphoribosyl-ATP pyrophosphatase | H2O + 1-(5-Phosphoribosyl)-ATP => 3 H+ + Diphosphate + 1-(5-Phosphoribosyl)-AMP | cytosol | 3.6.1.31 | YP_001083408.1 | -
PRAMPC: Phosphoribosyl-AMP cyclohydrolase | H2O + 1-(5-Phosphoribosyl)-AMP => 1-(5-Phosphoribosyl)-5-[(5-phosphoribosylamino)methylideneamino]imidazole-4-carboxamide + 4 H+ | cytosol | 3.5.4.19 | YP_001083408.1 | -
PRMICI: 1-(5-phosphoribosyl)-5-[(5-phosphoribosylamino)methylideneamino)imidazole-4-carboxamide isomerase | 1-(5-Phosphoribosyl)-5-[(5-phosphoribosylamino)methylideneamino]imidazole-4-carboxamide <=> 5-[(5-phospho-1-deoxyribulos-1-ylamino)methylideneamino]-1-(5-phosphoribosyl)imidazole-4-carboxamide | cytosol | 5.3.1.16 | YP_001086230.1 | -
NMNS: NMN synthetase | H+ + Nicotinamide + 5-Phospho-alpha-D-ribose 1-diphosphate => NMN + Diphosphate | cytosol | 2.4.2.12 | YP_001084809.2 | -
NMNAT: Nicotinamide-nucleotide adenylyltransferase | ATP + H+ + NMN => NAD+ + Diphosphate | cytosol | 2.7.7.1, 2.7.7.18 | YP_001085566.1 | -
NMNHYD: Nicotinamide ribonucleotide phosphohydrolase | H2O + NMN => Phosphate + N Ribosylnicotinamide | cytosol | 3.1.3.-, 3.1.3.5 | YP_001084796.1 or YP_001085453.1 | -
NMNDA: Nicotinamide-nucleotide amidase | H2O + NMN => Ammonium + Nicotinate D-ribonucleotide | cytosol | 3.5.1.42 | YP_001084219.1 or YP_001084414.1 | -
ORPT: Orotate phosphoribosyltransferase | Orotidine 5'-phosphate + Diphosphate <=> Orotate + 5-Phospho-alpha-D-ribose 1-diphosphate | cytosol | 2.4.2.10 | YP_001086331.1 | -
RPI: Ribose-5-phosphate isomerase | Alpha-D-Ribose 5-phosphate <=> D-Ribulose 5-phosphate | cytosol | 5.3.1.6 | YP_001084944.1 | -
A5PISO: Arabinose-5-phosphate isomerase | D-Ribulose 5-phosphate <=> D-Arabinose 5-phosphate | cytosol | 5.3.1.13 | YP_001084266.1 | -
DB4PS: 3,4-Dihydroxy-2-butanone-4-phosphate synthase | D-Ribulose 5-phosphate => 3,4-dihydroxy-2-butanone 4-phosphate + Formate + H+ | cytosol | 4.1.99.12 | YP_001083863.1 or YP_001086379.1 | -
RBFSa: Riboflavin synthase | 4-(1-D-Ribitylamino)-5-aminouracil + 3,4-dihydroxy-2-butanone 4-phosphate => 6,7-Dimethyl-8-(1-D-ribityl)lumazine + 2 H2O + Phosphate + H+ | cytosol | 2.5.1.78, 2.5.1.9 | YP_001086380.1 | -
RBFSb: Riboflavin synthase | 2 6,7-Dimethyl-8-(1-D-ribityl)lumazine + 2 H+ => 4-(1-D-Ribitylamino)-5-aminouracil + Riboflavin | cytosol | 2.5.1.9 | YP_001083300.2 | -
RPE: Ribulose 5-phosphate 3-epimerase | D-Ribulose 5-phosphate <=> D-Xylulose 5-phosphate | cytosol | 5.1.3.1 | YP_001083751.1 | -
RBP4E: L-ribulose-phosphate 4-epimerase | L-Ribulose 5-phosphate <=> D-Xylulose 5-phosphate | cytosol | 5.1.3.4 | - | -
CYANST: Cyanide sulfurtransferase | Hydrogen cyanide + Thiosulfate => 2 H+ + Sulfite + Thiocyanate | cytosol | 2.8.1.1 | YP_001083585.1 or YP_001084438.1 or YP_001086370.1 | -
SULR: Sulfite reductase (NADPH2) | 4 H+ + 3 NADPH + Sulfite => 3 H2O + Hydrogen sulfide + 3 NADP+ | cytosol | 1.8.1.2 | YP_001085812.1 or YP_001085854.1 | -
PGLCNDH: Phosphogluconate 2 dehydrogenase | 6-Phospho-2-dehydro-D-gluconate + NADPH + H+ <=> 6-Phospho-D-gluconate + NADP+ | cytosol | 1.1.1.43 | YP_001085273.1 | -
2DHGLCK: Dehydrogluconokinase | 2-Dehydro-D-gluconate + ATP => H+ + 6-Phospho-2-dehydro-D-gluconate + ADP | cytosol | 2.7.1.13 | - | -
3HCINNMH: 3-hydroxycinnamate hydroxylase | 3-hydroxycinnamic acid + H+ + NADH + O2 => 2,3-dihydroxicinnamic acid + H2O + NAD+ | cytosol | 1.14.13.127 | YP_001084111.1 | -
DHCINDO: 2,3-dihydroxycinnamate 1,2-dioxygenase | 2,3-dihydroxicinnamic acid + O2 => H+ + 2-hydroxy-6-ketononatrienedioate | cytosol | 1.13.11.16 | - | -
HKNTDH: 2-hydroxy-6-ketononotrienedioate hydrolase | H2O + 2-hydroxy-6-ketononatrienedioate => Fumarate + H+ + 2-Oxopent-4-enoate | cytosol | 3.7.1.14 | - | -
OP4ENH: 2-oxopent-4-enoate hydratase | H2O + 2-Oxopent-4-enoate => 4-Hydroxy-2-oxopentanoate | cytosol | 4.2.1.80 | - | -
HOPNTAL: 4-hydroxy-2-oxopentanoate aldolase | 4-Hydroxy-2-oxopentanoate => Acetaldehyde + Pyruvate | cytosol | 4.1.2.n4, 4.1.3.39 | - | -
3HPPPNH: 3-(3-hydroxy-phenyl)propionate hydroxylase | 3-(3-hydroxy-phenyl)propionate + H+ + NADH + O2 => 3-(2,3-Dihydroxyphenyl)propanoate + H2O + NAD+ | cytosol | 1.14.13.127 | YP_001084111.1 | -
HPPPNDO: 2,3-dihydroxypheylpropionate 1,2-dioxygenase | 3-(2,3-Dihydroxyphenyl)propanoate + O2 => H+ + 2-Hydroxy-6-oxonona-2,4-diene-1,9-dioate | cytosol | 1.13.11.16 | - | -
HKNDDH: 2-hydroxy-6-ketonona-2,4-dienedioic acid hydrolase | H2O + 2-Hydroxy-6-oxonona-2,4-diene-1,9-dioate => H+ + 2-Oxopent-4-enoate + Succinate | cytosol | 3.7.1.14 | - | -
6HNACMO: 6 hydroxynicotinic acid monooxygenase | 6-Hydroxynicotinate + 2 H+ + NADH + O2 => CO2 + 2,5-Dihydroxypyridine + H2O + NAD+ | cytosol | 1.14.13.114 | - | -
PYRDOX: 2 5 dihydroxypyridine dioxygenase | 2,5-Dihydroxypyridine + O2 => H+ + N-Formyl maleamic acid | cytosol | 1.13.11.9 | - | -
NFMLDF: N Formyl maleate deformylase | H2O + N-Formyl maleamic acid => Formate + H+ + Maleamate | cytosol | 3.5.1.106 | - | -
PYRZAM: Pyrazinamidase | H2O + Maleamate => Maleate + Ammonium | cytosol | 3.5.1.107 | - | -
AASAD3: L-aminoadipate-semialdehyde dehydrogenase (NADH) | L 2 Aminoadipate 6 semialdehyde + H2O + NAD+ => L 2 Aminoadipate + 2 H+ + NADH | cytosol | 1.2.1.31 | - | -
ABUTD: Aminobutyraldehyde dehydrogenase | 4-Aminobutanal + H2O + NAD+ => 4-Aminobutanoate + 2 H+ + NADH | cytosol | 1.2.1.-, 1.2.1.19, 1.2.1.3 | YP_001083991.1 or YP_001084121.1 or YP_001085131.1 or YP_001085472.1 | -
ACM6PH: N-acetylmuramate 6-phosphate hydrolase | N-acetylmuramate 6-phosphate + H2O => N-Acetyl-D-glucosamine 6-phosphate + D-Lactate | cytosol | 4.2.1.126 | - | -
AGDC: N-acetylglucosamine-6-phosphate deacetylase | N-Acetyl-D-glucosamine 6-phosphate + H2O => Acetate + D-Glucosamine 6-phosphate | cytosol | 3.5.1.25 | - | -
AMANAPEr: N-acetylmannosamine 6-phosphate epimerase | N-Acetyl-D-mannosamine 6-phosphate <=> N-Acetyl-D-glucosamine 6-phosphate | cytosol | 5.1.3.9 | - | -
ACOAD2f: Acyl-CoA dehydrogenase (hexanoyl-CoA) | FAD + Hexanoyl-CoA (n-C6:0CoA) <=> FADH2 + Trans-Hex-2-enoyl-CoA + 2 H+ | cytosol | 1.3.99.3 | YP_001083194.1 or YP_001084846.1 or YP_001085895.1 or YP_001086010.1 | -
ACOAD3f: Acyl-CoA dehydrogenase (octanoyl-CoA) | FAD + Octanoyl-CoA (n-C8:0CoA) <=> FADH2 + Trans-Oct-2-enoyl-CoA + 2 H+ | cytosol | 1.3.3.6, 1.3.8.7, 1.3.8.8, 1.3.99.-, 1.3.99.3 | YP_001084846.1 or YP_001085895.1 or YP_001086010.1 | -
ACOAD4f: Acyl-CoA dehydrogenase (decanoyl-CoA) | Decanoyl-CoA (n-C10:0CoA) + FAD <=> Trans-Dec-2-enoyl-CoA + FADH2 + 2 H+ | cytosol | 1.3.99.3 | YP_001084846.1 or YP_001084902.1 or YP_001085895.1 or YP_001086010.1 | -
ACOAD5f: Acyl-CoA dehydrogenase (dodecanoyl-CoA) | Dodecanoyl-CoA (n-C12:0CoA) + FAD <=> Trans-Dodec-2-enoyl-CoA + FADH2 + 2 H+ | cytosol | 1.3.3.6, 1.3.8.7, 1.3.8.8, 1.3.99.-, 1.3.99.3 | YP_001084846.1 or YP_001084902.1 or YP_001085895.1 or YP_001086010.1 | -
ACOAD6f: Acyl-CoA dehydrogenase (tetradecanoyl-CoA) | FAD + Tetradecanoyl-CoA (n-C14:0CoA) <=> FADH2 + Trans-Tetradec-2-enoyl-CoA + 2 H+ | cytosol | 1.3.3.6, 1.3.8.7, 1.3.8.8, 1.3.8.9, 1.3.99.-, 1.3.99.3 | YP_001084846.1 or YP_001084902.1 or YP_001085895.1 or YP_001086010.1 | -
ACODA: Acetylornithine deacetylase | N2-Acetyl-L-ornithine + H2O => Acetate + Ornithine | cytosol | 3.5.1.14, 3.5.1.16 | YP_001085608.1 | -
ADK1: Adenylate kinase | AMP + ATP <=> 2 ADP | cytosol | 2.7.4.3 | YP_001084057.1 | -
ADNCYC: Adenylate cyclase | ATP => CAMP + Diphosphate | cytosol | 4.6.1.1 | YP_001084654.1 or YP_001084655.1 or YP_001085892.1 or YP_001086295.1 | -
PDE1: 3',5'-cyclic-nucleotide phosphodiesterase | CAMP + H2O => AMP + H+ | cytosol | 3.1.4.17, 3.1.4.53 | YP_001083326.1 or YP_001084284.1 | -
ADOCBIK: Adenosyl cobinamide kinase | Adenosyl cobinamide + ATP => Adenosyl cobinamide phosphate + ADP + H+ | cytosol | 2.7.1.156 | YP_001084688.1 | -
ACBIPGT: Adenosyl cobinamide phosphate guanyltransferase | Adenosyl cobinamide phosphate + GTP + H+ => Adenosine-GDP-cobinamide + Diphosphate | cytosol | 2.7.7.62 | YP_001084688.1 | -
AIRCr: Phosphoribosylaminoimidazole carboxylase | 5-amino-1-(5-phospho-D-ribosyl)imidazole + CO2 <=> 5-amino-1-(5-phospho-D-ribosyl)imidazole-4-carboxylate + 2 H+ | cytosol | 4.1.1.21 | YP_001085473.1 | -
PRASCSi: Phosphoribosylaminoimidazolesuccinocarboxamide synthase | 5-amino-1-(5-phospho-D-ribosyl)imidazole-4-carboxylate + L-Aspartate + ATP => (S)-2-[5-Amino-1-(5-phospho-D-ribosyl)imidazole-4-carboxamido]succinate + ADP + 2 H+ + Phosphate | cytosol | 6.3.2.6 | YP_001086416.1 | -
AKP1: Alkaline phosphatase  Dihydroneopterin | 2-Amino-4-hydroxy-6-(erythro-1,2,3-trihydroxypropyl)dihydropteridine triphosphate + 3 H2O => Dihydroneopterin + 2 H+ + 3 Phosphate | cytosol | 3.1.3.1 | YP_001085693.1 | -
DHNPA2r: Dihydroneopterin aldolase reversible | Dihydroneopterin => Glycolaldehyde + 6-hydroxymethyl dihydropterin | cytosol | 4.1.2.25 | YP_001085173.1 | -
HPPK2: 6-hydroxymethyl-dihydropterin pyrophosphokinase | 6-hydroxymethyl dihydropterin + ATP => 6-hydroxymethyl-dihydropterin pyrophosphate + AMP + H+ | cytosol | 2.7.6.3 | YP_001085172.1 or YP_001083637.1 | -
DHPS2: Dihydropteroate synthase | 4-Aminobenzoate + 6-hydroxymethyl-dihydropterin pyrophosphate => Dihydropteroate + Diphosphate | cytosol | 2.5.1.15 | YP_001085695.1 and YP_001083725.1 | -
GCALDD: Glycolaldehyde dehydrogenase | Glycolaldehyde + H2O + NAD+ => Glycolate + 2 H+ + NADH | cytosol | 1.2.1.21 | - | -
ALDD19xr: Aldehyde dehydrogenase (phenylacetaldehyde, NAD) | H2O + NAD+ + Phenylacetaldehyde <=> 2 H+ + NADH + Phenylacetic acid | cytosol | 1.2.1.39, 1.2.1.5 | YP_001084881.1 or YP_001084882.1 | -
PACCOAL: Phenylacetate-CoA ligase | ATP + CoA + Phenylacetic acid => AMP + Phenylacetyl-CoA + Diphosphate | cytosol | 6.2.1.30 | YP_001084375.1 | -
AMID2: Amidase | H2O + 2 Phenylacetamide => Ammonium + Phenylacetic acid | cytosol | 3.5.1.11, 3.5.1.4 | YP_001084313.1 or YP_001084894.1 | -
AP4AH: Ap4A hydrolase | P1,P4-Bis(5'-adenosyl) tetraphosphate + H2O => 2 ADP + 2 H+ | cytosol | 3.6.1.41 | YP_001084707.1 or YP_001086000.1 | -
AROH: L-Arogenate hydro-lyase | L-Arogenate + H+ => CO2 + H2O + L-Phenylalanine | cytosol | 4.2.1.51, 4.2.1.91 | YP_001085302.1 | -
ASCBPL: L-ascorbate 6-phosphate lactonase | L-ascorbate-6-phosphate + H2O => 3-keto-L-gulonate-6-phosphate + H+ | cytosol | 3.1.1.- | - | -
KG6PDC: 3-keto-L-gulonate 6-phosphate decarboxylase | 3-keto-L-gulonate-6-phosphate + H+ => CO2 + L-Xylulose 5-phosphate | cytosol | 4.1.1.85 | - | -
X5PL3E: L-xylulose 5-phosphate 3-epimerase | L-Xylulose 5-phosphate => L-Ribulose 5-phosphate | cytosol | 5.-.-.-, 5.1.3.22 | - | -
ASNN: L-asparaginase | L-Asparagine + H2O <=> L-Aspartate + Ammonium | cytosol | 3.5.1.1, 3.5.1.38, 3.5.5.4 | YP_001083481.1 or YP_001084496.1 | -
ASP1DC: Aspartate 1-decarboxylase | L-Aspartate + H+ => Beta-Alanine + CO2 | cytosol | 4.1.1.11, 4.1.1.15 | YP_001083865.1 | -
ASPO1: L-aspartate oxidase | L-Aspartate + H2O + O2 => Hydrogen peroxide + Ammonium + Oxaloacetate | cytosol | 1.4.3.16, 1.4.3.2 | YP_001085545.1 | -
ASPO2: L-aspartate oxidase | L-Aspartate + NAD+ => H+ + Iminoaspartate + NADH | cytosol | 1.4.1.21 | YP_001083990.2 | -
ASPO2y: L-aspartate oxidase | L-Aspartate + NADP+ => H+ + Iminoaspartate + NADPH | cytosol | 1.4.1.21 | YP_001083990.2 | -
ASPO6: L-aspartate oxidase | L-Aspartate + O2 => Hydrogen peroxide + Iminoaspartate | cytosol | 1.4.3.16 | YP_001085545.1 | -
ASPR: Aspartate racemase | D-Aspartate <=> L-Aspartate | cytosol | 5.1.1.13 | YP_001085231.1 | -
ASPT: L-aspartase | L-Aspartate => Fumarate + Ammonium | cytosol | 4.3.1.1 | YP_001084755.2 | -
BETALDHx: Betaine-aldehyde dehydrogenase | Betaine aldehyde + H2O + NAD+ => Glycine betaine + 2 H+ + NADH | cytosol | 1.2.1.8 | YP_001083961.2 | -
BGLA: Beta-glucosidase | Cellobiose + H2O <=> 2 D-Glucose | cytosol | 3.2.1.21, 3.2.1.74 | - | -
BTS: Butanol synthase | Butanal + H+ + NADH <=> 1-Butanol + NAD+ | cytosol | 1.1.1.- | YP_001083459.1 or YP_001083627.1 or YP_001083982.1 or YP_001084154.1 or YP_001084159.1 or YP_001084164.1 or YP_001084213.1 or YP_001085229.1 or YP_001086012.1 or YP_001086363.1 or YP_001086427.1 | -
BTS_nadph: Butanol synthase (NADPH) | Butanal + H+ + NADPH => 1-Butanol + NADP+ | cytosol | 1.1.1.-, 1.1.1.1, 1.1.1.188, 1.1.1.2, 1.1.1.21 | - | -
BZDH: Benzaldehyde dehydrogenase | Benzaldehyde + H2O + NAD+ <=> Benzoate + 2 H+ + NADH | cytosol | 1.2.1.28, 1.2.1.29 | - | -
BZ12DOX: Benzoate 1,2-dioxygenase | Benzoate + H+ + NADH + O2 => Cis-1,2-Dihydroxycyclohexa-3,5-diene-1-carboxylate + NAD+ | cytosol | 1.14.12.10 | YP_001084889.1 or (YP_001084245.1 and YP_001084246.1 and YP_001084247.1) | -
BZDIOLDH: 1,2-dihydrodihydroxybenzoate dehydrogenase | Cis-1,2-Dihydroxycyclohexa-3,5-diene-1-carboxylate + NAD+ => Catechol + CO2 + NADH | cytosol | 1.3.1.25 | YP_001084244.2 | -
CATDOX: Catechol 1,2-dioxygenase; | Catechol + O2 => Cis,cis-Muconate + 2 H+ | cytosol | 1.13.11.1 | YP_001084874.1 | -
CHCOAL: 6-carboxyhexanoate-CoA ligase | ATP + CoA + Pimelate => AMP + Pimeloyl-CoA + Diphosphate | cytosol | 6.2.1.14 | - | -
CSND: Cytosine deaminase | Cytosine + H2O + H+ => Ammonium + Uracil | cytosol | 3.5.4.1 | YP_001084598.1 | -
CYSDDS: D-cysteine desulfhydrase | D-Cysteine + H2O => Hydrogen sulfide + Ammonium + Pyruvate + H+ | cytosol | 4.4.1.15 | YP_001083815.1 | -
DHAD1: Dihydroxy-acid dehydratase (2,3-dihydroxy-3-methylbutanoate) | (R)-2,3-Dihydroxy-3-methylbutanoate => 3-Methyl-2-oxobutanoate + H2O | cytosol | 4.2.1.9 | YP_001084824.2 or YP_001084868.1 or YP_001086446.1 | -
DHAD2: Dihydroxy-acid dehydratase (2,3-dihydroxy-3-methylpentanoate) | (R)-2,3-Dihydroxy-3-methylpentanoate => (S)-3-Methyl-2-oxopentanoate + H2O | cytosol | 4.2.1.9 | YP_001084824.2 or YP_001084868.1 or YP_001086446.1 | -
DHDPRx_r: Dihydrodipicolinate reductase (NADH) reversible | 2,3-Dihydrodipicolinate + H+ + NADH => NAD+ + 2,3,4,5-Tetrahydrodipicolinate | cytosol | 1.3.1.26 | YP_001086433.1 | -
DHDPRy: Dihydrodipicolinate reductase (NADPH) | 2,3-Dihydrodipicolinate + H+ + NADPH => NADP+ + 2,3,4,5-Tetrahydrodipicolinate | cytosol | 1.3.1.26 | YP_001086433.1 | -
DHFOR: Dihydrofolate:NAD+ oxidoreductase | Folate + H+ + NADH => 7,8-Dihydrofolate + NAD+ | cytosol | 1.5.1.3 | YP_001083514.1 | -
DHPD: Dihydropyrimidinase | 5,6-dihydrouracil + H2O => N-Carbamoyl-beta-alanine + H+ | cytosol | 3.5.2.2 | - | -
BUPN: Beta-ureidopropionase | N-Carbamoyl-beta-alanine + H2O + 2 H+ => Beta-Alanine + CO2 + Ammonium | cytosol | 3.5.1.6 | YP_001083670.1 | -
DHPS: Dihydropteroate synthase | 2 Amino 4 hydroxy 6 hydroxymethyl 7 8 dihydropteridine + 4-Aminobenzoate => Dihydropteroate + H2O | cytosol | - | YP_001083725.1 or YP_001085695.1 | -
DMATT: Dimethylallyltranstransferase | Dimethylallyl diphosphate + Isopentenyl diphosphate => Geranyl diphosphate + Diphosphate | cytosol | 2.5.1.1 | YP_001085775.1 | -
GRTT: Geranyltranstransferase | Geranyl diphosphate + Isopentenyl diphosphate => Farnesyl diphosphate + Diphosphate | cytosol | 2.5.1.10 | YP_001085775.1 | -
DNTPPA: Dihydroneopterin triphosphate pyrophosphatase | 2-Amino-4-hydroxy-6-(erythro-1,2,3-trihydroxypropyl)dihydropteridine triphosphate + H2O => Dihydroneopterin monophosphate + Diphosphate | cytosol | 3.6.1.67 | YP_001083471.1 or YP_001085311.1 | -
DNMPPA: Dihydroneopterin monophosphate dephosphorylase | Dihydroneopterin monophosphate + H2O => Dihydroneopterin + Phosphate + H+ | cytosol | 3.6.1.- | YP_001083407.1 or YP_001083471.1 | -
DRBK: Deoxyribokinase | ATP + Deoxyribose => 2-Deoxy-D-ribose 5-phosphate + ADP + H+ | cytosol | 2.7.1.15 | YP_001084951.1 | -
ECOAH12: 3-hydroxyacyl-CoA dehydratase (3-hydroxyisobutyryl-CoA) (mitochondria) | 2-Methylprop-2-enoyl-CoA + H2O => (S)-3-Hydroxyisobutyryl-CoA | cytosol | 4.2.1.17 | YP_001083195.1 or YP_001083196.1 or YP_001083628.1 or YP_001083975.1 or YP_001084143.1 or YP_001084371.1 or YP_001084372.1 or YP_001084404.1 or YP_001084597.1 or YP_001085567.1 or YP_001086009.1 | -
3HBCOAHL: 3-hydroxyisobutyryl-CoA hydrolase | (S)-3-Hydroxyisobutyryl-CoA + H2O => 3-Hydroxy-2-methylpropanoate + CoA + H+ | cytosol | 3.1.2.4 | - | -
ECOAH9ir: 2 Methylprop 2 enoyl CoA  2 Methylbut 2 enoyl CoA | Trans-2-Methylbut-2-enoyl-CoA + H2O => (S)-3-Hydroxy-2-methylbutyryl-CoA | cytosol | 4.2.1.17 | YP_001083195.1 or YP_001083196.1 or YP_001083628.1 or YP_001083975.1 or YP_001084143.1 or YP_001084371.1 or YP_001084372.1 or YP_001084404.1 or YP_001084597.1 or YP_001085567.1 or YP_001086009.1 | -
HACD9: 3 hydroxyacyl CoA dehydrogenase  2 Methylacetoacetyl CoA | (S)-3-Hydroxy-2-methylbutyryl-CoA + NAD+ <=> 2-Methyl-3-acetoacetyl-CoA + H+ + NADH | cytosol | 1.1.1.178, 1.1.1.35 | YP_001083579.1 or YP_001084291.1 or YP_001085179.1 | -
MACCOAT: 2-Methylacetyl-CoA thiolase | 2-Methyl-3-acetoacetyl-CoA + CoA => Acetyl-CoA + Propanoyl-CoA | cytosol | 2.3.1.16, 2.3.1.9 | YP_001083375.1 | -
PPCOAC: Propionyl-CoA carboxylase | ATP + Bicarbonate + Propanoyl-CoA => ADP + H+ + (S)-Methylmalonyl-CoA + Phosphate | cytosol | 6.4.1.3 | YP_001086011.1 | -
PTA2: Phosphate acetyltransferase | Phosphate + Propanoyl-CoA => CoA + Propanoyl phosphate | cytosol | 2.3.1.222, 2.3.1.8 | YP_001083538.1 or YP_001085362.2 | -
PPAKr: Propionate kinase | ADP + Propanoyl phosphate <=> ATP + Propionate (n-C3:0) | cytosol | 2.7.2.15 | YP_001083539.1 | -
ETHAAL: Ethanolamine ammonia-lyase | Ethanolamine => Acetaldehyde + Ammonium | cytosol | 4.3.1.7 | YP_001085133.1 and YP_001085135.1 | -
FOLR2: Folate reductase | Folate + NADPH + H+ => 7,8-Dihydrofolate + NADP+ | cytosol | 1.5.1.3 | YP_001083514.1 | -
FRUK: Fructose-1-phosphate kinase | ATP + D-Fructose 1-phosphate => ADP + D-Fructose 1,6-bisphosphate + H+ | cytosol | 2.7.1.56 | YP_001084975.1 | -
FBP: Fructose-bisphosphatase | D-Fructose 1,6-bisphosphate + H2O => D-Fructose 6-phosphate + Phosphate | cytosol | 3.1.3.11 | YP_001085615.1 | -
FTHFCL: 5 formethyltetrahydrofolate cyclo ligase | 5-Formyltetrahydrofolate + ATP => ADP + 5,10-Methenyltetrahydrofolate + Phosphate | cytosol | 6.3.3.2 | YP_001084068.1 | -